Innate immunity triggers mobilization of HSPCs
Innate immunity orchestrates the mobilization and homing of hematopoietic stem/progenitor cells by engaging purinergic signaling—an update. Mariusz Z. Ratajczak, et al. Purinergic Signal. 2020 Jun;16(2):153-166. PMC7367963, F1

Innate immunity triggers mobilization of HSPCs. a Pro-mobilizing agents (e.g., G-CSF or AMD3100) activate innate immunity cells (granulocytes, monocytes, and dendritic cells) in the BM microenvironment to release danger-associated molecular pattern molecules (DAMPs), including extracellular ATP; proteolytic and lipolytic enzymes and ROS. b ATP released from innate immunity cells activates in autocrine/paracrine manner the Nlrp3 inflammasome after binding to P2X7 and P2X4 receptors. This event leads to caspase-1 activation and release from the innate immunity cells of active forms of IL-1β and IL-18, which, together with other DAMPs (e.g., HMGB1 and S100A9), amplify the mobilization process. Proteolytic enzymes and the lipolytic enzyme PLC-β2 disrupt the SDF-1–CXCR and VCAM-1–VLA4 anchoring mechanisms for HSPCs in BM niches and the structure of lipid rafts, respectively. In parallel on the surface of cells in the BM microenvironment, released ROS exposes neoepitope antigens, which, after the binding of IgM naturally occurring antibodies, activate the MBL pathway of ComC activation. c These innate immune responses amplified by purinergic signaling potentiate a mutual interaction between cells and crucial pathways involved in the mobilization process and are negatively regulated/controlled at Nlrp3 inflammasome level and ComC activation by extracellular adenosine (a degradation product of ATP) and the intracellular anti-inflammatory enzyme HO-1. d HSPCs are released from BM niches by a steep gradient of S1P in PB. e Also shown in this scheme, by releasing LPS, Gram-negative bacteria in the gut positively prime in innate immunity cells the Nlrp3 inflammasome complex in an LPS–TLR4-dependent manner, and increase synthesis of pro-IL-1β and pro-IL-18

Candidate Homo sapiens genes, from OCR of the figure and alias matching: CSF3, ERVK-8, ERVK-10, ERVK-9, ERVK-21, ERVK-18, ERVK-25, ERVK-24, ERVK-19, IRF6, TLR4, P2RX4, MBL2, MBL3P, P2RX7, ACSS2, HMOX1, IL18, SMR3B
